Organism: Rattus norvegicus
Source: CORUM 5.0

Subunits:
- Akt2
- Appl1

Complex: Akt2-Appl1 complex